PRP9 (SGD:S000002188)
Organism: Saccharomyces cerevisiae S288C
Type: Gene Ontology causal activity model

Annotated activities:
- PRP9 has RNA binding [direct assay: PMID 8065365]
- PRP9 acts in mRNA splicing, via spliceosome [direct assay: PMID 8969185]
- PRP9 has zinc ion binding [automatically integrated combinatorial: PMID 30358795]
Other statements:
- PRP9 (part of U2-type prespliceosome) [direct assay: PMID 16618970]